Organisms with evidence: Zea mays, Saussurea medusa, Sinningia cardinalis, Zea mays
Source: PlantCyc 17.0

Steps:
1. (2S)-eriodictyol + NADPH + H+ => luteoforol + NADP+ (EC 1.1.1.234)
   enzyme: eriodictyol 4-reductase [Sinningia cardinalis], encoded by DFR/FNR; inhibited by p-chloromercuribenzoate. Note: A flavanone 4-reductase catalyzing the NADPH dependent reduction of the flavanones eriodictyol and naringenin yielding the respective flavan 4-ols luteoforol and apiforol has been isolated, partially purified and biochemically characterized from flowers of Sinningia cardinalis. Both luteoforol and apiforol are considered intermediates in the 3-deoxyanthocyanin biosynthesis, represent the direct precursors for luteolinidin and apigeninidin and are analogous to the flavan-3,4-diols in the 3-hydroxyanthocyanin biosynthesis (e.g. leucopelargonidin and leucocyanidin biosynthesis). The cofactor for the flavanone 4-reductase catalyzed reaction NADPH could be substituted by NADH (relative activity 77%) and the enzyme also accepted dihydroflavonols with lower efficiency. It has been proposed that the flavanone 4-reductase may have been either derived from a dihydroflavonol 4-reductase or is the same enzyme catalyzing both substrates. The flavanone 4-reductase activity was proven through heterologous expression of the DFR/FNR gene in yeast where the catalysis of luteoforol and apiforol from their respective flavan-4-ol precursors eriodictyol and naringenin was confirmed. The DFR/FNR gene was highly expressed during the various stages of developing petals in Sinningia cardinalis.
   enzyme: eriodictyol 4-reductase [Saussurea medusa], encoded by DFR; evidence: PMID 21701830. Note: The cDNA encoding a dihydroflavonol 4-reductase (DFR) was identified and isolated by screening a cDNA library cloned from a red callus line of Saussurea medusa. The gene was functionally expressed in E. coli and Saccharomyces cerevisiae and characterized. It was demonstrated that DFR from Saussurea was able to catalyze the NADPH dependent reduction of (+)-taxifolin and (+)-dihydrokaempferol to yield leucocyanidin and leucopelargonidin, respectively. Dihydromyricetin was not accepted as substrate. However, DFR from Saussurea also exhibited flavanone 4-reductase (FNR) activity and catalyzed the NADPH dependent formation of luteoforol from eriodictyol. Real-time PCR expression analysis showed that DFR was expressed highest in flowers followed by leaves and roots.
   enzyme: eriodictyol 4-reductase (cv Pirat) [Zea mays], gene not recorded (protein dihydroflavonol 4-reductase/flavanone 4-reductase); inhibited by o-phenanthroline, p-hydroxymercuribenzoate. Note: The enzyme expressing dihydroflavonol 4-reductase (DFR) activity in Zea mays has been partially purified from silk tissues of maize lines which either accumulate exclusively 3-hydroxyanthocyanins (cultivar Pirat) or both a mixture of 3-hydroxy- and 3-deoxyanthocyanins or exclusively 3-deoxyanthocyanins (cultivar sm). Despite those differences It could be demonstrated that the DFR in all cultivars of maize also possessed flavanone 4-reductase (FNR) activity catalyzing the reduction of eriodictyol and naringenin and yielding the respective flavan 4-ols luteoforol and apiforol indicating that the enzyme actually expresses dual DFR/FNR activity. Eriodictyol was a much better substrate than naringenin for the FNR but naringenin may be the sole substrate in the absence of flavanone 3-hydroxylase (FHT) and flavonoid 3'-hydroxylase (F3'H) activity. The cofactor of the DFR/FNR (cv Pirat) for the reaction NADPH could be replaced by NADH (60% relative activity). The flavanone 4-reductase activity was also proven by recombinant expression of the maize A1 in a Petunia transgenic line where the usually absent flavanone 4-reductase activity could be confirmed. In addition, the A1 gene of maize heterologously expressed in yeast also showed both DFR and FNR activities.
   enzyme: eriodictyol 4-reductase (cv sm) [Zea mays], gene not recorded (protein dihydroflavonol 4-reductase/flavanone 4-reductase); inhibited by o-phenanthroline, p-hydroxymercuribenzoate. Note: The enzyme expressing dihydroflavonol 4-reductase (DFR) activity in Zea mays has been partially purified from silk tissues of maize lines which either accumulate exclusively 3-hydroxyanthocyanins (cultivar Pirat) or both a mixture of 3-hydroxy- and 3-deoxyanthocyanins or exclusively 3-deoxyanthocyanins (cultivar sm). Despite those differences It could be demonstrated that the DFR in all cultivars of maize also possessed flavanone 4-reductase (FNR) activity catalyzing the reduction of eriodictyol and naringenin and yielding the respective flavan 4-ols luteoforol and apiforol indicating that the enzyme actually expresses dual DFR/FNR activity. Eriodictyol was a much better substrate than naringenin for the FNR but naringenin may be the sole substrate in the absence of flavanone 3-hydroxylase (FHT) and flavonoid 3'-hydroxylase (F3'H) activity. The cofactor of the DFR/FNR (cv sm) for the reaction NADPH could be replaced by NADH (15% relative activity).
   enzyme: eriodictoyl 4-reductase [Zea mays], encoded by A1. Note: The gene A1 encoding the dihydroflavonol 4-reductase (DFR) has been identified in Zea mayz and recombinant expressed to determine the scope of its molecular function. It could be demonstrated that the DFR of maize also possessed flavanone 4-reductase (FNR) activity catalyzing the reduction of eriodictyol and naringenin and yielding the respective flavan 4-ols luteoforol and apiforol indicating that the A1 gene actually expresses an enzyme with dual DFR/FNR activity. The flavanone 4-reductase activity was also proven by recombinant expression of the maize A1 in a Petunia transgenic line where the usually absent flavanone 4-reductase activity could be confirmed. In addition, the A1 gene of maize heterologously expressed in yeast also showed both DFR and FNR activities.
2. luteoforol + dioxygen + 2-oxoglutarate + H+ => luteolinidin + succinate + CO2 + H2O (EC 1.14.20)
   no enzyme is linked to this step in the database
3. UDP-α-D-glucose + luteolinidin => luteolinidin 5-O-β-D-glucoside + UDP + H+ (EC 2.4.1)
   enzyme: luteolinidin 5-O-glucosyltransferase [Sinningia cardinalis], encoded by UGT5; evidence: PMID 20458497. Note: The activity of a 3-deoxyanthocyanin 5-O-glucosyltransferase glucosylating luteolinidin and apigeninidin to form luteolinidin 5-O-glucoside and apigeninidin 5-O-glucoside respectively, was identified in petal flower extracts of Sinningia cardinalis. Utilizing petal cDNA a degenerate PCR approach was used to detect candidate genes which were subjected to biochemical testing. The remaining gene responsive to 3-deoxyanthocyanidin substrates, i.e. UGT5 was recombinant expressed in Escherichia coli and shown to specifically catalyze the 5-O-glucosylation of the 3-deoxyanthocyanidins luteolinidin and apigeninidin. Other flavonoid substrates such as flavonols, flavones, and flavanones as well as 3-hydroxyanthocyanidins were not accepted indicating its specific involvement into the 3-deoxyanthocyanidin pathway. Phylogenetic analysis shows that UGT5 belongs into the UGT88 clade. It displays a high amino acid identity (47%) with the UGT88 enzyme anthocyanidin 5,3-O-glycosyltransferase of the rose anthocyanin biosynthesis I (via cyanidin 5-O-β-D-glucoside) and has the same catalytic mechanism of preferring the 5-O-position of the A-ring.

Genes (4): DFR/FNR, DFR, A1, UGT5

This is the pathway luteolinidin 5-O-glucoside biosynthesis

Identifier: PWY-7252
Pathway class: Anthocyanin Biosynthesis
Linked pathways: (2S)-eriodictyol -> luteolin biosynthesis
Expected taxonomic range: Viridiplantae
References: PMID 11402179, 15944692, 16832053, 12667486, 20458497

Summary:
Anthocyanins can be divided in two groups, the common 3-hydroxyanthocyanins which bear a hydroxyl group at the 3-position of the C-ring and the rare 3-deoxyanthocyanidins which are lacking this hydroxyl group. 3-Deoxyanthocyanidins are found mostly in mosses and ferns and have been reported in higher plants especially in the New World angiosperm families Gesneriaceae and Bignoniaceae and some members of the Poaceae such as maize, sorghum and sugarcane. In the highly developed Gesneriaceae species the 3-deoxyanthocyanidins are mostly involved in providing orange-red to scarlet flower colors which have been discussed as attractants for bird pollinators. In addition, they are known to be induced as phytoalexins in response to pathogenic attacks in apple and sorghum [PMID 12667486]. The occurrence of the 3-deoxyanthocyanidins apigeninidin and luteolinidin (this pathway) has been reported from petals of Sinningia cardinalis and silk tissue of maize. Both 3-deoxyanthocyanidins are precursors to the corresponding 5-O-glucosides, i.e. apigeninidin 5-O-glucoside (see apigeninidin 5-O-glucoside biosynthesis) and luteolinidin 5-O-glucoside (this pathway) and the polymerized phlobaphenes in maize [PMID 11402179]. The first committed step of the pathway is the reduction of the respective flavanones forming flavan 4-ols. The structures of the flavan 4-ols have been questioned and a retrodihydrochalcone structure (2,4,4',6-tetrahydroxydihydrochalcone) proposed instead. However, further research is needed to address this question in more detail. Eriodictyol is the flavanone that starts the luteolinidin 5-O-glucoside biosynthesis. The flavanone 4-reductase catalyzing this reaction has been purified and characterized from Sinningia and maize. It could be demonstrated that the enzyme had a dual activity as it also accepted dihydroflavonols, hence acted as dihydroflavonol 4-reductase (DFR)/flavanone 4-reductase (FNR). The formation of 3-deoxyanthocyanins is influenced by the activity of the flavonoid 3-hydroxylase (F3H), an enzyme involved in the formation of 3-hydroxyanthocyanins, which also competes for the available flavanones. Is the F3H inhibited, e.g in prohexadione-calcium treated Malus [PMID 12667486] or naturally absent or suppressed in certain genotypes the flavanone 4-reductase directs the substrate flow towards the 3-deoxyanthocyanin biosynthesis as no flavan-3,4-diols are available for the dihydroflavonol 4-reductase to act on. The specific anthocyanidin synthase activity which converts the flavanones (here luteoforol) to the 3-deoxyanthocyanidins, i.e. luteolinidin has been shown to be expressed in petals of Sinningia but has not yet been purified and characterized. The final step in the pathway is the formation of the 5-O-glucosides which is catalyzed by the 3-deoxyanthocyanin 5-Oglucosyltransferase. This enzyme has been identified and biochemically characterized in petals of Sinningia cardinalis and shown to be very specific for the 3-deoxyanthocyanidins luteolinidin (this pathway) and apigeninidin because it did not accept any other flavonoid substrates (flavonols, flavones, flavanones, 3-hydroxyanthocyanidins) [PMID 20458497]. It has been classified as an UGT88 enzyme, a phylogenetic clade which involves anthocyanidin 5,3-O-glycosyltransferase (see rose anthocyanin biosynthesis I (via cyanidin 5-O-β-D-glucoside)) [PMID 15944692] and chalcone 4'-O-glucosyltransferase (see aurone biosynthesis) [PMID 16832053].
